# F-type H+-transporting ATPase subunit beta
KEGG ortholog K02133
Symbol: ATPeF1B, ATP5B, ATP2
EC: 7.1.2.2

Pathways
Oxidative phosphorylation (map00190)
Metabolic pathways (map01100)
Thermogenesis (map04714)
Alzheimer disease (map05010)
Parkinson disease (map05012)
Amyotrophic lateral sclerosis (map05014)
Huntington disease (map05016)
Prion disease (map05020)
Pathways of neurodegeneration - multiple diseases (map05022)
Chemical carcinogenesis - reactive oxygen species (map05208)
Diabetic cardiomyopathy (map05415)

Modules
F-type ATPase, eukaryotes (M00158)

Diseases
Primary dystonia (H00831)
ATP synthase deficiency (H01369)

Functional classification
Enzymes > 7. Translocases > 7.1  Catalysing the translocation of protons > 7.1.2  Linked to the hydrolysis of a nucleoside triphosphate > 7.1.2.2  H+-transporting two-sector ATPase

Genes in model organisms
Homo sapiens (human): ATP5F1B
Mus musculus (house mouse): Atp5f1b
Drosophila melanogaster (fruit fly): ATPsynbeta, ATPsynbetaL
Caenorhabditis elegans (nematode): atp-2
Saccharomyces cerevisiae (budding yeast): ATP2
Arabidopsis thaliana (thale cress): AT5G08670, AT5G08680, AT5G08690
Rattus norvegicus (rat): Atp5f1b
Danio rerio (zebrafish): zgc:163069, atp5f1b
Schizosaccharomyces pombe (fission yeast): atp2
Oryza sativa japonica (Japanese rice): 4324151, atpB

Cross-references
COG: COG0055
GO: 0046933 0046961
TC: 3.A.2.1

References
Ohta S and Kagawa Y. Human F1-ATPase: molecular cloning of cDNA for the beta subunit. J Biochem 99:135-41 (1986) PMID:2870059
